Text mining of the figure suggests these Homo sapiens genes: PTPA, PPP2R1A, PPP2CA, AKT1, AKT2, AKT3, MAP2K7, MAP2K1, MAP2K2, EPHB2, MAPK1, MAPK3

Caption: Structural disruption of the PP2A holoenzyme by PPP2R1A mutations and subsequent activation of oncogenic signaling. (A) In the wild-type state, the PPP2R1A scaffold subunit successfully coordinates the assembly of the catalytic (PP2Ac) and regulatory (B) subunits to form a functional PP2A holoenzyme. This intact complex exerts its tumor-suppressive function by directly dephosphorylating and inactivating critical oncogenic targets, including AKT (at Ser-473), MEK/ERK, and β-catenin, thereby restraining cellular proliferation. (B) The highly recurrent P179R mutation alters the structural conformation of the PPP2R1A scaffold. This mutation severely impairs the binding affinity for both the catalytic C and regulatory B subunits, leading to a failure in holoenzyme assembly. Consequently, PP2A-mediated dephosphorylation is abrogated, resulting in the sustained hyperactivation of the PI3K/AKT/mTOR, MAPK, and Wnt signaling pathways, which drive uncontrolled tumor growth and survival
Paper: The role of PPP2R1A variants in gynecologic malignancies: a paradigm shift in immuno-oncology. Junying Chen, et al. J Transl Med. 2026;24(NA). PMC13276999, F2
Pathway figure: Structural disruption of the PP2A holoenzyme by PPP2R1A mutations and subsequent activation of oncogenic signaling
